Cisplatin Resistance in HPV Negative Head and Neck Squamous Cell Carcinomas
Mechanisms of Cisplatin Resistance in HPV Negative Head and Neck Squamous Cell Carcinomas. Ana Belén Griso, et al. Cells. 2022 Feb;11(3):561. PMC8834318, F4

TME involvement in chemoresistance development. Tumor cell-extrinsic influence on therapy response can be divided into physical (1) and biological (2) factors. HNSCC cells can recruit surrounding fibroblasts (middle section) through TGFβ signaling, which induces an activation of the CAF phenotype (2.1). CAFs then further produce TGFβ establishing a positive feedback loop between cancer and stromal cells. TGFβ pathway activation promotes the deposition of matrix proteins (COL8A1, COL11A1, FN, HA) and remodeling enzymes (LOX/LOXL, MMPs), which help to reshape and shift the ECM composition. As a result, the matrix becomes stiffer (A), promoting cytoskeletal reorganization within HNSCC cells and thus cell–ECM interactions through increased FAP and integrin expression. Increased cell–ECM adhesion favors the activation of integrin-dependent signaling and mechanosensitive pathways (such as YAP/TAZ), which downregulate cell–cell interactions, enhancing motility and the acquisition of an EMT-resistant phenotype (B). CAFs can also secrete inflammatory cytokines such as IL-6, which can both induce CSC-like properties in HNSCCs (B) and recruit other TME populations, such as immune cells. TAMs (2.2) become active in response to proinflammatory cytokines to further secrete TGFβ, supporting the activation of this pathway. Together with infiltrated T regulatory lymphocytes (2.3), they help to maintain an immunosuppressed tumoral microenvironment which is likely to evade immunotherapy (C). Created with BioRender.com.

Text mining of the figure suggests these Homo sapiens genes: ITGB1, LOX, COL11A1, TAM
Text mining of the figure suggests these Mus musculus genes: Itgb1, Lox, Col11a1, Caf, Tme
